EC 2.7.11.25, mitogen-activated protein kinase kinase kinase (SABIO-RK enzyme)
Other names: Mil/Raf; ATP:protein phosphotransferase (MAPKKKK-activated); cMos; cRaf; MAPKKK; MAP3K; MAP kinase kinase kinase; MEKK; MEKK1; MEKK2; MEKK3; MEK kinase; MLK-like mitogen-activated protein triple kinase; MLTK; MLTKa; MLTKb; REKS; STK28
Class: Transferases > Transferring phosphorous-containing groups > Protein-serine/threonine kinases

Reactions measured:
- ATP + Myelin basic protein <-> ADP + phosphorylated Myelin basic protein
- ATP + MKK4 <-> ADP + phosphorylated MKK4